Candidate Homo sapiens genes, from OCR of the figure and alias matching: EGFR, KRAS, RAF1, RPS6

Caption: The EGFR pathway and the model of the effect of EGFR/MEK/EGFR + MEK inhibition on the pathway in RAS‐active NSCLC cell lines. EGFR monotherapy inhibits activation of EGFR, KRAS and AKT (blue), while U0126 inhibits the activity of MEK, preventing the activation of ERK (red). Combined therapy leads to the inhibition of all the aforementioned proteins (blue and red) plus RPS6 and RAF1 (purple), which are also degraded.
Paper: Genomic classification of the RAS network identifies a personalized treatment strategy for lung cancer. Nader N. El-Chaar, et al. Mol Oncol. 2014 Oct;8(7):1339-1354. PMC4450766, F5
Pathway figure: EGFR pathway and the model of the effect of EGFR/MEK/EGFR + MEK inhibition on the pathway in RAS‐active NSCLC cell lines
